FIB-associated protein complex

Organism: Homo sapiens

Subunits:
Complement component 1 Q subcomponent-binding protein, mitochondrial (C1QBP, UniProt Q07021). Is believed to be a multifunctional and multicompartmental protein involved in inflammation and infection processes, ribosome biogenesis, regulation of apoptosis, transcriptional regulation and pre-mRNA splicing. At the cell surface is thought to act as an endothelial receptor for plasma proteins of the complement and kallikrein-kinin cascades. Putative receptor for C1q; specifically binds to the globular "heads" of C1q thus inhibiting C1; may perform the receptor function through a complex with C1qR/CD93. In complex with cytokeratin-1/KRT1 is a high affinity receptor for kininogen-1/HMWK. Can also bind other plasma proteins, such as coagulation factor XII leading to its autoactivation. May function to bind initially fluid kininogen-1 to the cell membrane. The secreted form may enhance both extrinsic and intrinsic coagulation pathways. It is postulated that the cell surface form requires docking with transmembrane proteins for downstream signaling which might be specific for a cell-type or response. By acting as C1q receptor is involved in chemotaxis of immature dendritic cells and neutrophils and is proposed to signal through CD209/DC-SIGN on immature dendritic cells, through integrin alpha-4/beta-1 during trophoblast invasion of the decidua, and through integrin beta-1 during endothelial cell adhesion and spreading. Signaling involved in inhibition of innate immune response is implicating the PI3K-AKT/PKB pathway. In mitochondrial translation may be involved in formation of functional 55S mitoribosomes; the function seems to involve its RNA-binding activity. May be involved in the nucleolar ribosome maturation process; the function may involve the exchange of FBL for RRP1 in the association with pre-ribosome particles. Involved in regulation of RNA splicing by inhibiting the RNA-binding capacity of SRSF1 and its phosphorylation. Is required for the nuclear translocation of splicing factor U2AF1L4. Involved in regulation of CDKN2A- and HRK-mediated apoptosis. Stabilizes mitochondrial CDKN2A isoform smARF. May be involved in regulation of FOXC1 transcriptional activity and NFY/CCAAT-binding factor complex-mediated transcription. In infection processes acts as an attachment site for microbial proteins, including Listeria monocytogenes internalin B and Staphylococcus aureus protein A. May play a role in antibacterial defense as it can bind to cell surface hyaluronan and inhibit Streptococcus pneumoniae hyaluronate lyase. Involved in replication of Rubella virus. May be involved in modulation of the immune response; ligation by HCV core protein is resulting in suppresion of interleukin-12 production in monocyte-derived dendritic cells. Involved in regulation of antiviral response by inhibiting DDX58- and IFIH1-mediated signaling pathways probably involving its association with MAVS after viral infection. Involved in HIV-1 replication, presumably by contributing to splicing of viral RNA.
rRNA 2'-O-methyltransferase fibrillarin (FBL, UniProt P22087), EC 2.1.1.-. Involved in pre-rRNA processing. Utilizes the methyl donor S-adenosyl-L-methionine to catalyze the site-specific 2'- hydroxyl methylation of ribose moieties in pre-ribosomal RNA. Site specificity is provided by a guide RNA that base pairs with the substrate. Methylation occurs at a characteristic distance from the sequence involved in base pairing with the guide RNA
Protein arginine N-methyltransferase 1 (PRMT1, UniProt Q99873), EC 2.1.1.319. Arginine methyltransferase that methylates (mono and asymmetric dimethylation) the guanidino nitrogens of arginyl residues present in proteins such as ESR1, histone H2, H3 and H4, PIAS1, HNRNPA1, HNRNPD, NFATC2IP, SUPT5H, TAF15, EWS, HABP4 and SERBP1 (PubMed:16879614). Constitutes the main enzyme that mediates monomethylation and asymmetric dimethylation of histone H4 'Arg-4' (H4R3me1 and H4R3me2a, respectively), a specific tag for epigenetic transcriptional activation. Together with dimethylated PIAS1, represses STAT1 transcriptional activity, in the late phase of interferon gamma (IFN-gamma) signaling. May be involved in the regulation of TAF15 transcriptional activity, act as an activator of estrogen receptor (ER)-mediated transactivation, play a key role in neurite outgrowth and act as a negative regulator of megakaryocytic differentiation, by modulating p38 MAPK pathway. Methylates FOXO1 and retains it in the nucleus increasing its transcriptional activity. Methylates CHTOP and this methylation is critical for its 5-hydroxymethylcytosine (5hmC)-binding activity (PubMed:25284789). Methylates H4R3 in genes involved in glioblastomagenesis in a CHTOP- and/or TET1-dependent manner (PubMed:25284789).
Protein arginine N-methyltransferase 5 (PRMT5, UniProt O14744), EC 2.1.1.-; 2.1.1.125. Arginine methyltransferase that can both catalyze the formation of omega-N monomethylarginine (MMA) and symmetrical dimethylarginine (sDMA), with a preference for the formation of MMA. Specifically mediates the symmetrical dimethylation of arginine residues in the small nuclear ribonucleoproteins Sm D1 (SNRPD1) and Sm D3 (SNRPD3); such methylation being required for the assembly and biogenesis of snRNP core particles. Methylates SUPT5H. Mono- and dimethylates arginine residues of myelin basic protein (MBP) in vitro. Plays a role in the assembly of snRNP core particles. May play a role in cytokine-activated transduction pathways. Negatively regulates cyclin E1 promoter activity and cellular proliferation. May regulate the SUPT5H transcriptional elongation properties. May be part of a pathway that is connected to a chloride current, possibly through cytoskeletal rearrangement. Methylates histone H2A and H4 'Arg-3' during germ cell development. Methylates histone H3 'Arg-8', which may repress transcription. Methylates the Piwi proteins (PIWIL1, PIWIL2 and PIWIL4), methylation of Piwi proteins being required for the interaction with Tudor domain-containing proteins and subsequent localization to the meiotic nuage. Methylates RPS10. Attenuates EGF signaling through the MAPK1/MAPK3 pathway acting at 2 levels. First, monomethylates EGFR; this enhances EGFR 'Tyr-1197' phosphorylation and PTPN6 recruitment, eventually leading to reduced SOS1 phosphorylation. Second, methylates RAF1 and probably BRAF, hence destabilizing these 2 signaling proteins and reducing their catalytic activity. Required for induction of E-selectin and VCAM-1, on the endothelial cells surface at sites of inflammation. Methylates HOXA9. Methylates and regulates SRGAP2 which is involved in cell migration and differentiation.
Tubulin alpha-1A chain (TUBA1A, UniProt Q71U36). Tubulin is the major constituent of microtubules. It binds two moles of GTP, one at an exchangeable site on the beta chain and one at a non-exchangeable site on the alpha-chain
Tubulin beta-1 chain (TUBB1, UniProt Q9H4B7). Tubulin is the major constituent of microtubules. It binds two moles of GTP, one at an exchangeable site on the beta chain and one at a non-exchangeable site on the alpha-chain